MNXR166543: (E)-2-methylbutanal oxime monooxygenase

Reaction: reduced [NADPH--hemoprotein reductase] (MNXM1090405) + (1E,2S)-2-methylbutanal oxime (MNXM730034) + O2 (MNXM735438) = oxidized [NADPH--hemoprotein reductase] (MNXM1090406) + 2-hydroxy-2-methylbutanenitrile (MNXM726886) + 2 H2O (WATER)
Not balanced or not checked.
Compounds:
- reduced [NADPH--hemoprotein reductase] (MNXM1090405; rheaG:11964)
- (1E,2S)-2-methylbutanal oxime (MNXM730034; chebi:134628), C5H11NO, charge 0, SMILES CC[C@H](C)/C=N/O
- O2 (MNXM735438; chebi:15379), O2, charge 0, SMILES O=O
- oxidized [NADPH--hemoprotein reductase] (MNXM1090406; rheaG:11965)
- 2-hydroxy-2-methylbutanenitrile (MNXM726886; chebi:60954), C5H9NO, charge 0, SMILES CCC(C)(O)C#N
- H2O (WATER; mnx:WATER), H2O, charge 0, SMILES [H]O[H]
EC numbers: 1.14.14.41 ((E)-2-methylbutanal oxime monooxygenase)

The same reaction in each source database:
- Rhea 28422: (1E,2S)-2-methylbutanal oxime + reduced [NADPH--hemoprotein reductase] + O2 = 2-hydroxy-2-methylbutanenitrile + oxidized [NADPH--hemoprotein reductase] + 2 H2O + H(+)
